RPS29A (SGD:S000004380)
GO-CAM causal activity model. Organism: Saccharomyces cerevisiae S288C.

Annotated activities:
- RPS29A acts causally upstream of or within maturation of SSU-rRNA [mutant phenotype: PMID 40884398]
- RPS29A acts in cytoplasmic translation [curator inference: PMID 6814480]
- RPS29A has structural constituent of ribosome [direct assay: PMID 18782943]
- RPS29A has zinc ion binding [automatically integrated combinatorial: PMID 30358795]
Other statements:
- RPS29A (part of cytosolic small ribosomal subunit) [direct assay: PMID 18782943]